Organism: Escherichia coli K-12 MG1655
Specific function: Part of a sulfur-relay system required for 2-thiolation of 5-methylaminomethyl-2-thiouridine (mnm(5)s(2)U) at tRNA wobble positions. Part of a sulfur-relay system required for 2-thiolation of 5-methylaminomethyl-2-thiouridine (mnm(5)s(2)U) at tRNA wobble positions.

Metabolites:
2-Thiouridine

References:
PMID 9278503, PMID 16738553, PMID 16387657, PMID 16472754

Protein: Protein TusC (tusC, b3344, UniProt P45531); also called tRNA 2-thiouridine synthesizing protein C